PRKAR2A: innate immunity interactions
Curated in InnateDB. Organism: Homo sapiens.

PRKAR2A interacts with ELAVL1 (physical association; PRKAR2A rna). anti bait coimmunoprecipitation, epithelial cell, cervical cell line, PMID 19322201
SUZ12 interacts with PRKAR2A (physical association). anti bait coimmunoprecipitation, epithelial cell, prostate gland, PMID 24457600; affinity chromatography technology, PMID 24457600